Pathway figure: Insights from the Genome Annotation of Elizabethkingia anophelis from the Malaria Vector Anopheles gambiae
Paper: Insights from the Genome Annotation of Elizabethkingia anophelis from the Malaria Vector Anopheles gambiae . Phanidhar Kukutla, et al. PLoS One. 2014;9(5):e97715. PMC4026382, F6
Text mining of the figure suggests these Homo sapiens genes: NBPF10

Caption: The color code represents the enzymes that are present in the species.
